EC 2.7.4.22: UMP kinase (BRENDA) (part 3 of 3)
Reaction: ATP + UMP = ADP + UDP

Marco-Marin, C.; Rubio, V. The site for the allosteric activator GTP of Escherichia coli UMP kinase (2009), FEBS Lett., 583, 185-189.
Organisms: Escherichia coli
Protein: pyrH (P0A7E9)
Activators (+): 5'-guanylyl-imidodiphosphate; GTP
Inhibitors (-): UTP
Specific activity: R92A, H96A, and R127A exhibit increased enzyme activity
Variants: D115A (little detrimental effect, activated by 5'-guanylyl-imidodiphosphate within a concentration range that is roughly similar to that of wild type enzyme); H96A (involved in GTP activation, abolishing GTP activation); N111A (little detrimental effect, activated by 5'-guanylyl-imidodiphosphate within a concentration range that is roughly similar to that of wild type enzyme); R103A (involved in GTP activation, abolishing GTP activation); R127A (decreasing affinity for GTP); R130A (involved in GTP activation, abolishing GTP activation); R92A (involved in GTP activation, abolishing GTP activation); S124A (decreasing affinity for GTP); W119A (involved in GTP activation, abolishing GTP activation)
Cloning: His-tagged version expressed in Escherichia coli BL21(DE3)
Names used: UMP kinase

Chu, C.H.; Liu, M.H.; Chen, P.C.; Lin, M.H.; Li, Y.C.; Hsiao, C.D.; Sun, Y.J. Structures of Helicobacter pylori uridylate kinase: insight into release of the product UDP (2012), Acta Crystallogr. Sect. D, 68, 773-783.
Organisms: Helicobacter pylori
Protein: pyrH (P56106)
Substrates and products: ATP + UMP -> ADP + UDP
Subunits: hexamer (x-ray crystallography)
Crystal structure: complexed with GTP, hanging drop vapor diffusion method, using 150 mM sodium acetate pH 4.8, 270 mM ammonium sulfate, 18% (w/v) PEG MME 550. Complexed with UDP, hanging drop vapor diffusion method, using 0.15 M sodium acetate pH 4.8, 0.35 M ammonium sulfate, 28% (w/v)PEG MME 550
Purification: Ni-NTA column chromatography
Names used: UMPK; uridylate kinase

Lee, M.J.; Chien-Liang, L.; Tsai, J.Y.; Sue, W.T.; Hsia, W.S.; Huang, H. Identification and biochemical characterization of a unique Mn2+-dependent UMP kinase from Helicobacter pylori (2010), Arch. Microbiol., 192, 739-746.
Organisms: Helicobacter pylori
Protein: pyrH (P56106)
Substrates and products: ATP + UMP -> ADP + UDP
Metals and ions: Mg2+ (100% activity at 2 mM); Mn2+ (the enzyme prefers Mn2+ over Mg2+); Co2+ and Ni2+ substitute poorly for Mg2+ and give limited enzyme activity, while Ca2+ and Zn2+ are unable to activate UMP kinase within 0-5 mM. UMP kinase activity of the HP0777 protein is completely abolished in the absence of divalent cations
Activators (+): GTP (activates at 0.125 mM)
Inhibitors (-): UTP (43% inhibition at 0.38 mM, 51.2% inhibition at 0.53 mM. About 21% of UMP kinase activity remains at 0.94-1.33 mM of UTP)
IC50: 0.45 mM for UTP (at pH 7.4 and 30°C)
KM: 0.054 mM for UMP (in the presence of 2 mM Mg2+, at pH 7.4 and 30°C); 0.125 mM for UMP (in the presence of 2 mM Mn2+, at pH 7.4 and 30°C); 0.304 mM for ATP (in the presence of 2 mM Mg2+, at pH 7.4 and 30°C); 0.4 mM for ATP (in the presence of 2 mM Mn2+, at pH 7.4 and 30°C)
kcat: 117.9 s-1 for UMP (in the presence of 2 mM Mg2+, at pH 7.4 and 30°C); 189.6 s-1 for ATP (in the presence of 2 mM Mg2+, at pH 7.4 and 30°C); 436.2 s-1 for ATP (in the presence of 2 mM Mn2+, at pH 7.4 and 30°C); 545.2 s-1 for UMP (in the presence of 2 mM Mn2+, at pH 7.4 and 30°C)
kcat/KM: 623.1 mM-1 s-1 for ATP (in the presence of 2 mM Mg2+, at pH 7.4 and 30°C); 1250 mM-1 s-1 for ATP (in the presence of 2 mM Mn2+, at pH 7.4 and 30°C); 2181 mM-1 s-1 for UMP (in the presence of 2 mM Mg2+, at pH 7.4 and 30°C); 4362 mM-1 s-1 for UMP (in the presence of 2 mM Mn2+, at pH 7.4 and 30°C)
Subunits: x * 27500, His6-tagged enzyme, SDS-PAGE
Molecular weight: 27500 Da (x * 27500, His6-tagged enzyme, SDS-PAGE)
pH optimum: 7.4 (when Mn2+ serves as the cofactor, maximal enzyme activity is found at pH 7.4); 9 (when Mg2+ serves as the cofactor, maximal enzyme activity is found at pH 9.0)
pH stability: 7.4 (the UMP kinase activity of the HP0777 protein is lost within a week when preserved at pH 9.0, but can be maintained for at least 2 weeks in 50 mM Tris-HCl, pH 7.4)
Cloning: expressed in Escherichia coli strain SG13009
Names used: HP0777 protein; uridine monophosphate kinase

Labesse, G.; Benkali, K.; Salard-Arnaud, I.; Gilles, A.M.; Munier-Lehmann, H. Structural and functional characterization of the Mycobacterium tuberculosis uridine monophosphate kinase: insights into the allosteric regulation (2011), Nucleic Acids Res., 39, 3458-3472.
Organisms: Mycobacterium tuberculosis, Mycobacterium tuberculosis H37Rv
Protein: pyrH (P9WHK5) [Mycobacterium tuberculosis, Mycobacterium tuberculosis H37Rv]
Substrates and products: ATP + UMP -> ADP + UDP [Mycobacterium tuberculosis, Mycobacterium tuberculosis H37Rv]
Metals and ions: Mg2+ (required) [Mycobacterium tuberculosis]
Activators (+): 5-fluoro-UTP (below 0.15 mM 5-fluoro-UTP increases the activity of the enzyme by 80%) [Mycobacterium tuberculosis]; GMP (much weaker activator (only 30% increase in activity at 2.5 mM)) [Mycobacterium tuberculosis]; GMP-4-nitrophenol (much weaker activator (only 50% increase in activity at 1 mM)) [Mycobacterium tuberculosis]; GTP (GTP increases the reaction rate by a factor of 3.5, with half-saturation at 0.1 mM) [Mycobacterium tuberculosis]; GMP-PCP and 8-bromo-GTP are ineffective as activators [Mycobacterium tuberculosis]
Inhibitors (-): 5-bromo-UMP (weak competitive inhibitor) [Mycobacterium tuberculosis]; 5-fluoro-UTP (at 0.6mM 5-fluoro-UTP, the enzyme activity is decreased by 40%) [Mycobacterium tuberculosis]; 5-iodo-UTP (strongest inhibitor) [Mycobacterium tuberculosis]; dTTP [Mycobacterium tuberculosis]; dUMP (weak competitive inhibitor) [Mycobacterium tuberculosis]; dUTP [Mycobacterium tuberculosis]; UTP [Mycobacterium tuberculosis]
Ki: 1 mM for 5-bromo-UMP (Ki above 1 mM, wild type enzyme, at pH 7.4 and 30°C) [Mycobacterium tuberculosis]
IC50: 0.02 mM for 5-iodo-UTP (wild type enzyme, at pH 7.4 and 30°C) [Mycobacterium tuberculosis]; 0.1 mM for UTP (wild type enzyme, at pH 7.4 and 30°C) [Mycobacterium tuberculosis]; 0.24 mM for dUTP (wild type enzyme, at pH 7.4 and 30°C) [Mycobacterium tuberculosis]; 0.4 mM for dTTP (wild type enzyme, at pH 7.4 and 30°C) [Mycobacterium tuberculosis]
KM: 0.0023 mM for UMP (mutant enzyme P139H, at pH 7.4 and 30°C) [Mycobacterium tuberculosis]; 0.0034 mM for UMP (mutant enzyme F81W/S96A, at pH 7.4 and 30°C) [Mycobacterium tuberculosis]; 0.0061 mM for UMP (mutant enzyme P139W, at pH 7.4 and 30°C) [Mycobacterium tuberculosis]; 0.0066 mM for UMP (mutant enzyme P139A, at pH 7.4 and 30°C) [Mycobacterium tuberculosis]; 0.014 mM for UMP (mutant enzyme R150A, at pH 7.4 and 30°C) [Mycobacterium tuberculosis]; 0.0177 mM for UMP (wild type enzyme, at pH 7.4 and 30°C) [Mycobacterium tuberculosis]; 0.0639 mM for UMP (mutant enzyme F81W, at pH 7.4 and 30°C) [Mycobacterium tuberculosis]; 0.0891 mM for UMP (mutant enzyme R82H, at pH 7.4 and 30°C) [Mycobacterium tuberculosis]; 0.2 mM for UMP (mutant enzyme D113A, at pH 7.4 and 30°C) [Mycobacterium tuberculosis]
Variants: D113A (the mutant shows an increased Km value for UMP compared to the wild type enzyme) [Mycobacterium tuberculosis]; F81W (the mutant shows an increased Km value for UMP compared to the wild type enzyme) [Mycobacterium tuberculosis]; F81W/S96A (the mutant shows a decreased Km value for UMP compared to the wild type enzyme) [Mycobacterium tuberculosis]; P139A (the mutant shows a decreased Km value for UMP compared to the wild type enzyme) [Mycobacterium tuberculosis]; P139H (the mutant shows a decreased Km value for UMP compared to the wild type enzyme) [Mycobacterium tuberculosis]; P139W (the mutant shows a decreased Km value for UMP compared to the wild type enzyme) [Mycobacterium tuberculosis]; R150A (the mutant shows a decreased Km value for UMP compared to the wild type enzyme) [Mycobacterium tuberculosis]; R82H (the mutant shows an increased Km value for UMP compared to the wild type enzyme and 0.7% of the wild-type specific activity) [Mycobacterium tuberculosis]
Subunits: hexamer [Mycobacterium tuberculosis]
Molecular weight: 173200 Da (sedimentation equilibrium ultracentrifugation) [Mycobacterium tuberculosis]
Thermal stability: 60-75 °C (the enzyme shows Tm values of 60°C in the absence of nucleotides and 65°C and 75°C with 1 mM GTP and UTP, respectively) [Mycobacterium tuberculosis]
Storage: 4°C, in 20 mM phosphate (pH 7.0) and 100 mM NaCl, about 2 months, no apparent loss of activity [Mycobacterium tuberculosis]
Crystal structure: using sodium/potassium tartrate (1.2 M) at pH 7.4 and 10 mM GTP [Mycobacterium tuberculosis]
Cloning: expressed in Escherichia coli BL21(DE3)/pDIA17 cells [Mycobacterium tuberculosis]
Purification: TALON resin column chromatography and Superdex 200 gel filtration [Mycobacterium tuberculosis]
Names used: Rv2883c [Mycobacterium tuberculosis]; UMPK [Mycobacterium tuberculosis]; uridine monophosphate kinase [Mycobacterium tuberculosis]

Hari Prasad, O.; Nanda Kumar, Y.; Reddy, O.V.; Chaudhary, A.; Sarma, P.V. Cloning, expression, purification and characterization of UMP kinase from Staphylococcus aureus (2012), Protein J., 31, 345-352.
Organisms: Staphylococcus aureus, Staphylococcus aureus ATCC 12600
Protein: B8XPY6 [Staphylococcus aureus, Staphylococcus aureus ATCC 12600]
Substrates and products: ATP + UMP -> ADP + UDP [Staphylococcus aureus, Staphylococcus aureus ATCC 12600]
Inhibitors (-): GTP (when 0.5 M GTP is added in the reaction mixture the affinity of the enzyme towards its UMP substrate decreases almost by 3folds. GTP increases the affinity of ATP towards the enzyme) [Staphylococcus aureus]; UTP (potent competitive inhibitor) [Staphylococcus aureus]
Ki: 0.0009 mM for UTP (in 50 mM Tris-HCl pH 7.4, at 30°C) [Staphylococcus aureus]
KM: 0.00276 mM for UMP (purified enzyme, in 50 mM Tris-HCl pH 7.4, at 30°C) [Staphylococcus aureus]; 0.00281 mM for UMP (crude cytosolic extract, in 50 mM Tris-HCl pH 7.4, at 30°C) [Staphylococcus aureus]
Localisation: cytosol [Staphylococcus aureus]
Subunits: homohexamer (6 * 25000, SDS-PAGE) [Staphylococcus aureus]
Molecular weight: 25000 Da (6 * 25000, SDS-PAGE) [Staphylococcus aureus]; 150000 Da (gel filtration) [Staphylococcus aureus]
Cloning: expressed in Escherichia coli DH5alpha cells [Staphylococcus aureus]
Purification: ammonium sulfate precipitation, DEAE cellulose column chromatography, Sephadex G-200 gel filtration, and nickel metal chelate affinity chromatography [Staphylococcus aureus]
Names used: UMPK [Staphylococcus aureus]; uridine monophosphate kinase [Staphylococcus aureus]

Doig, P.; Gorseth, E.; Nash, T.; Patten, A.; Gao, N.; Blackett, C. Screening-based discovery of the first novel ATP competitive inhibitors of the Staphylococcus aureus essential enzyme UMP kinase (2013), Biochem. Biophys. Res. Commun., 437, 162-167.
Organisms: Staphylococcus aureus, Staphylococcus aureus ATCC 601055
Protein: gene pyrH [Staphylococcus aureus, Staphylococcus aureus ATCC 601055]
Natural substrates and products: ATP + UMP <=> ADP + UDP [Staphylococcus aureus, Staphylococcus aureus ATCC 601055]
Substrates and products: ATP + UMP <=> ADP + UDP (UMP kinase catalyzes the transfer of the gamma-phosphate of ATP to UMP) [Staphylococcus aureus, Staphylococcus aureus ATCC 601055]; enzyme activity detection by the coupled pyruvate kinase/lactate dehydrogenase assay, UMP kinase assay development and optimization, overview [Staphylococcus aureus, Staphylococcus aureus ATCC 601055]
Cofactors: ADP [Staphylococcus aureus]; ATP [Staphylococcus aureus]
Metals and ions: Mg2+ (required) [Staphylococcus aureus]
Inhibitors (-): 1-[2-[(2-amino-6-phenylpyrimidin-4-yl)amino]phenyl]ethanone [Staphylococcus aureus]; 2-amino-8-(2-oxo-2-phenylethoxy)-1,4,5,9-tetrahydro-6H-purin-6-one (10 micromol, 60 min, room temperature, 75% inhibition, crystal enzyme complex structure, overview) [Staphylococcus aureus]; 2-amino-8-hydroxy-1,4,5,9-tetrahydro-6H-purin-6-one (10 micromol, 60 min, room temperature, 18% inhibition) [Staphylococcus aureus]; 2-amino-8-[2-(2-methylphenyl)-2-oxoethoxy]-1,4,5,9-tetrahydro-6H-purin-6-one (10 micromol, 60 min, room temperature, 48% inhibition) [Staphylococcus aureus]; 2-amino-8-[2-(3-methylphenyl)-2-oxoethoxy]-1,4,5,9-tetrahydro-6H-purin-6-one (10 micromol, 60 min, room temperature, 77% inhibition) [Staphylococcus aureus]; 2-amino-8-[2-(4-fluorophenyl)-2-oxoethoxy]-1,4,5,9-tetrahydro-6H-purin-6-one (10 micromol, 60 min, room temperature, 73% inhibition) [Staphylococcus aureus]; 2-amino-8-[2-(4-hydroxyphenyl)-2-oxoethoxy]-1,4,5,9-tetrahydro-6H-purin-6-one (10 micromol, 60 min, room temperature, 77% inhibition) [Staphylococcus aureus]; 2-amino-8-[2-(4-methoxyphenyl)-2-oxoethoxy]-1,4,5,9-tetrahydro-6H-purin-6-one (10 micromol, 60 min, room temperature, 74% inhibition) [Staphylococcus aureus]; 2-amino-8-[2-(4-methylphenyl)-2-oxoethoxy]-1,4,5,9-tetrahydro-6H-purin-6-one (10 micromol, 60 min, room temperature, 80% inhibition) [Staphylococcus aureus]; 4-[(2-amino-6-oxo-4,5,6,9-tetrahydro-1H-purin-8-yl)methyl]benzonitrile (10 micromol, 60 min, room temperature, 53% inhibition, crystal enzyme complex structure, overview) [Staphylococcus aureus]; 4-[[(2-amino-6-oxo-4,5,6,9-tetrahydro-1H-purin-8-yl)oxy]acetyl]benzonitrile (10 micromol, 60 min, room temperature, 68% inhibition) [Staphylococcus aureus]; N4,6-diphenylpyrimidine-2,4-diamine [Staphylococcus aureus]; N4-(2-methoxyphenyl)-6-phenylpyrimidine-2,4-diamine [Staphylococcus aureus]; N4-(2-methylphenyl)-6-phenylpyrimidine-2,4-diamine [Staphylococcus aureus]; N4-(3-methylphenyl)-6-phenylpyrimidine-2,4-diamine [Staphylococcus aureus]; N4-(4-methoxyphenyl)-6-phenylpyrimidine-2,4-diamine [Staphylococcus aureus]; N4-(4-methylphenyl)-6-phenylpyrimidine-2,4-diamine [Staphylococcus aureus]; N4-ethyl-N4,6-diphenylpyrimidine-2,4-diamine [Staphylococcus aureus]; N6-[(4-nitrophenyl)methyl]-N2-[[3-(trifluoromethyl)phenyl]methyl]-1H-purine-2,6-diamine [Staphylococcus aureus]
IC50: 0.0156 mM for N4,6-diphenylpyrimidine-2,4-diamine (pH 7.5, 22°C) [Staphylococcus aureus]; 0.025 mM for N4-ethyl-N4,6-diphenylpyrimidine-2,4-diamine (pH 7.5, 22°C) [Staphylococcus aureus]; 0.1 mM for N4-(4-methylphenyl)-6-phenylpyrimidine-2,4-diamine (above, pH 7.5, 22°C) [Staphylococcus aureus]; 0.1 mM for N4-(4-methoxyphenyl)-6-phenylpyrimidine-2,4-diamine (above, pH 7.5, 22°C) [Staphylococcus aureus]; 0.1 mM for N4-(3-methylphenyl)-6-phenylpyrimidine-2,4-diamine (above, pH 7.5, 22°C) [Staphylococcus aureus]; 4.6 mM for 1-[2-[(2-amino-6-phenylpyrimidin-4-yl)amino]phenyl]ethanone (pH 7.5, 22°C) [Staphylococcus aureus]; 32.9 mM for N4-(2-methoxyphenyl)-6-phenylpyrimidine-2,4-diamine (pH 7.5, 22°C) [Staphylococcus aureus]; 44 mM for 2-amino-8-[2-(4-methoxyphenyl)-2-oxoethoxy]-1,4,5,9-tetrahydro-6H-purin-6-one (pH 8.5, 23°C) [Staphylococcus aureus]; 51 mM for 2-amino-8-[2-(3-methylphenyl)-2-oxoethoxy]-1,4,5,9-tetrahydro-6H-purin-6-one (pH 8.5, 23°C) [Staphylococcus aureus]; 53.8 mM for N4-(2-methylphenyl)-6-phenylpyrimidine-2,4-diamine (pH 7.5, 22°C) [Staphylococcus aureus]; 64 mM for 2-amino-8-[2-(4-methylphenyl)-2-oxoethoxy]-1,4,5,9-tetrahydro-6H-purin-6-one (pH 8.5, 23°C) [Staphylococcus aureus]; 79 mM for 2-amino-8-[2-(4-fluorophenyl)-2-oxoethoxy]-1,4,5,9-tetrahydro-6H-purin-6-one (pH 8.5, 23°C) [Staphylococcus aureus]; 82 mM for 2-amino-8-[2-(4-hydroxyphenyl)-2-oxoethoxy]-1,4,5,9-tetrahydro-6H-purin-6-one (pH 8.5, 23°C) [Staphylococcus aureus]; 88 mM for 4-[[(2-amino-6-oxo-4,5,6,9-tetrahydro-1H-purin-8-yl)oxy]acetyl]benzonitrile (pH 8.5, 23°C) [Staphylococcus aureus]; 139 mM for 2-amino-8-(2-oxo-2-phenylethoxy)-1,4,5,9-tetrahydro-6H-purin-6-one (pH 8.5, 23°C) [Staphylococcus aureus]; 243 mM for 2-amino-8-[2-(2-methylphenyl)-2-oxoethoxy]-1,4,5,9-tetrahydro-6H-purin-6-one (pH 8.5, 23°C) [Staphylococcus aureus]; 254 mM for 4-[(2-amino-6-oxo-4,5,6,9-tetrahydro-1H-purin-8-yl)methyl]benzonitrile (pH 8.5, 23°C) [Staphylococcus aureus]
KM: steady-state kinetics, velocity curves for the enzyme fit to a steady state random Bi Bi mechanism or ordered Bi Bi mechanism. Data fits both models equally well [Staphylococcus aureus]; 0.043 mM for UMP (pH 7.5, 22°C, random BiBi mechanism) [Staphylococcus aureus]; 0.086 mM for UMP (pH 7.5, 22°C, ordered BiBi mechanism) [Staphylococcus aureus]; 0.742 mM for ATP (pH 7.5, 22°C, random BiBi mechanism) [Staphylococcus aureus]; 1.485 mM for ATP (pH 7.5, 22°C, ordered BiBi mechanism) [Staphylococcus aureus]
Function: evolution (the enzyme is a member of the NMP kinase family) [Staphylococcus aureus]; physiological function (UMP kinase is an essential enzyme found only in bacteria) [Staphylococcus aureus]
Subunits: hexamer (analytical ultracentrifugation) [Staphylococcus aureus]
pH optimum: 7.5 (assay at) [Staphylococcus aureus]
Temperature optimum: 22 °C (assay at room temperature) [Staphylococcus aureus]
Cloning: gene pyrH, recombinant expression in Escherichia coli strain BL21 (DE3) from vector pT73.3 [Staphylococcus aureus]
Application: drug development (the enzyme is found only in bacteria and is a target for the discovery of antibacterials) [Staphylococcus aureus]
Names used: pyrH [Staphylococcus aureus]

Arvind, A.; Jain, V.; Saravanan, P.; Mohan, C.G. Uridine monophosphate kinase as potential target for tuberculosis: from target to lead identification (2013), Interdiscip. Sci. Comput. Life Sci., 5, 296-311.
Organisms: Mycobacterium tuberculosis, Mycobacterium tuberculosis H37Rv
Protein: pyrH (P9WHK5) (gene pyrH or Rv2883c) [Mycobacterium tuberculosis, Mycobacterium tuberculosis H37Rv]
Natural substrates and products: ATP + UMP <=> ADP + UDP [Mycobacterium tuberculosis, Mycobacterium tuberculosis H37Rv]
Cofactors: ADP [Mycobacterium tuberculosis]; ATP [Mycobacterium tuberculosis]
Metals and ions: Mg2+ (required) [Mycobacterium tuberculosis]
Activators (+): GTP (allosteric activation) [Mycobacterium tuberculosis]
Inhibitors (-): 1-[([5-oxo-4-[(2R)-tetrahydrofuran-2-ylmethyl]-4,5-dihydro-1H-1,2,4-triazol-3-yl]sulfanyl)acetyl]piperidine-4-carboxylic acid [Mycobacterium tuberculosis]; 2-(4-acetyl-3,5-dimethyl-1H-pyrazol-1-yl)-N-[1-(2-methoxybenzyl)-1H-pyrazol-5-yl]acetamide [Mycobacterium tuberculosis]; 4-[2-amino-4-(4-chlorophenyl)-7-oxo-5,7-dihydro-6H-pyrrolo[3,4-d]pyrimidin-6-yl]butanoic acid [Mycobacterium tuberculosis]; 4-[2-amino-4-(4-methoxyphenyl)-7-oxo-5,7-dihydro-6H-pyrrolo[3,4-d]pyrimidin-6-yl]butanoic acid [Mycobacterium tuberculosis]; 5-[(9H-[1,2,4]triazolo[4,3-a]benzimidazol-3-ylsulfanyl)methyl]furan-2-carboxylic acid (hydrogen bonding interactions of ZINC12561276 molecule with the active site residues of Mtb-UMPK homology model, overview) [Mycobacterium tuberculosis]; structure-based inhibitor design, inhibitor screening and molecular docking study [Mycobacterium tuberculosis]; N-benzyl-2-[(2S,3R,4S,5R)-3,4-dihydroxy-5-[[(methylsulfonyl)amino]methyl]tetrahydrofuran-2-yl]-N-methylacetamide [Mycobacterium tuberculosis]; UTP (physiological inhibitor) [Mycobacterium tuberculosis]
Function: evolution (the sequence motif Gly76-Gly77-Gly78-Asn79 is specific for bacterial UMPKs and most of the conserved sequences are not present in the eukaryotic UMP/UMP-CMP kinases) [Mycobacterium tuberculosis]; homology modeling of Mtb-UMPK on the basis of the crystal structure of Escherichia coli-UMPK, structure-function relationships, molecular dynamics study, active-site modeling of the Mtb-UMPK, overview. Six lead molecules make strong hydrogen bonding interactions with Lys36, Gly39, Gly77, Gly78, Asp97, Ser164, and Thr165 amino acid residues in Mtb-UMPK model [Mycobacterium tuberculosis]; physiological function (the allosteric regulation mechanism of the enzyme maintains the balance between synthesis of purine and pyrimidine nucleoside triphosphates) [Mycobacterium tuberculosis]
Cloning: gene pyrH or Rv2883c, sequence comparisons and phylogenetic analysis and tree [Mycobacterium tuberculosis]
Application: drug development (the enzyme is a potential drug target for developing novel anti-tuberculosis drugs) [Mycobacterium tuberculosis]
Names used: UMPK [Mycobacterium tuberculosis]; uridine monophosphate kinase [Mycobacterium tuberculosis]